Organism: Homo sapiens
Specific function: Produced by macrophages, IFN-alpha have antiviral activities. Interferon stimulates the production of two enzymes: a protein kinase and an oligoadenylate synthetase.
Domains: Interferon (PF00143)

Associated metabolites:
Oligoadenylate

Pathways:
Autoimmune thyroid disease (map05320); Coronavirus disease - COVID-19 (map05171); Cytokine-cytokine receptor interaction (map04060); Cytosolic DNA-sensing pathway (map04623); Epstein-Barr virus infection (map05169); Hepatitis B (map05161); Hepatitis C (map05160); Herpes simplex virus 1 infection (map05168); Human cytomegalovirus infection (map05163); Human immunodeficiency virus 1 infection (map05170); Human papillomavirus infection (map05165); Influenza A (map05164); JAK-STAT signaling pathway (map04630); Kaposi sarcoma-associated herpesvirus infection (map05167); Lipid and atherosclerosis (map05417); Measles (map05162); Natural killer cell mediated cytotoxicity (map04650); Necroptosis (map04217); NOD-like receptor signaling pathway (map04621); PI3K-Akt signaling pathway (map04151); RIG-I-like receptor signaling pathway (map04622); Toll-like receptor signaling pathway (map04620); Tuberculosis (map05152)

Gene Ontology:
Biological process: type I interferon-mediated signaling pathway; T cell activation involved in immune response; positive regulation of peptidyl-serine phosphorylation of STAT protein; natural killer cell activation involved in immune response; adaptive immune response; B cell proliferation; cytokine-mediated signaling pathway; response to exogenous dsRNA; humoral immune response; blood coagulation; B cell differentiation; defense response to virus
Cellular component: extracellular space; extracellular region
Molecular function: type I interferon receptor binding; cytokine receptor binding; cytokine activity

References:
PMID 15489334, PMID 15164053, PMID 6163083, PMID 6548765, PMID 3803589, PMID 1634550, PMID 9425112, PMID 8910771

Protein: Interferon alpha-21 (gene IFNA21, UniProt P01568, HMDBP14005); also called IFN-alpha-21, Interferon alpha-F, LeIF F